Category: Dwarfism
Organism: Homo sapiens
Source: UniProt keyword, keyword

Members (220):
1. ACAN, ADAMTS10, ADAMTS17, ADAMTSL2, ADH5, AFF3, AFF4, AGPS, AIFM1, ALDH2, ANAPC1, ANKRD11, ARCN1, ATR, B3GALT6, B3GLCT, B4GALT7, BGN, BLM, BMP2, BMPR1B, BRF1, BTK, CANT1, CARS1, CBFB, CCDC8, CCN2, CDC45, CDC6, CDT1, CENPT, CEP152, CEP295, CEP63, CFAP410, CHST11, COG4, COL11A1, COL11A2, COL1A1, COL1A2, COL27A1, COL2A1, COL9A2, COL9A3, COMP, CPAP, CRIPT, CRTAP
2. CSGALNACT1, CUL4B, CUL7, CWC27, DDR2, DDRGK1, DLL3, DNA2, DNMT3A, DONSON, DPH1, DPH2, DRG1, DVL1, DVL3, DYM, EBP, EN1, ERCC2, ERCC3, ERCC4, ERCC5, ERCC6, ERCC8, ERI1, ESCO2, EVC, EVC2, EXOC6B, EXOSC2, EXTL3, FAM111A, FBN1, FBXL3, FGFR1, FGFR3, FLNB, FN1, GALNS, GDF5, GDF6, GH1, GHR, GHRHR, GHSR, GMNN, GNAS, GNPAT, GNPNAT1, GORAB
3. GPC6, GPX4, GRHL2, GSC, GZF1, HES7, HESX1, HHAT, HMGA2, HSPA9, IGF1, IGF2, IHH, IQSEC1, KDM3B, KIF22, LARP7, LBR, LFNG, LHX3, LHX4, LONP1, LRRC8C, LTBP2, LTBP3, LYSET, MAF, MANF, MATN3, MBTPS1, MCM5, MESP2, MIA3, MMP13, MORC2, NANS, NBAS, NEPRO, NIN, NKX3-2, NMNAT1, NPR2, NSMCE2, NXN, OBSL1, ORC1, ORC4, ORC6, P3H1, PAM16
4. PAPPA2, PAPSS2, PCNA, PCNT, PCYT1A, PIK3C2A, PIK3R1, PISD, PLAG1, PLCB3, PLK4, PNPLA6, POC1A, POLA1, POLR3GL, POP1, POU1F1, PPIB, PPP1R15B, PPP3CA, PRIM1, PRKG2, PRMT7, PROP1, PTDSS1, PTH1R, PUS7, RAB33B, RBBP8, RDH11, RECQL4, RIPPLY2, RNPC3, ROBO1, ROR2, RPL13, RPS23, RSPRY1, RUNX2, SCUBE3, SERPINF1, SHOX, SIK3, SIN3A, SLC10A7, SLC26A2, SLC35D1, STAT3, STAT5B, TBCE
5. TBX22, TBX6, TKT, TMEM53, TONSL, TOP3A, TRAIP, TRAPPC10, TRIM37, TRIP11, TRMT10A, TRPV4, UFSP2, WNT5A, XRCC4, XYLT1, ZNF148, ZNF407, ZPR1, ZSWIM6